OR10H2 (olfactory receptor, family 10, subfamily H, member 2)
Signalling relations curated in SPIKE. Organism: Homo sapiens.

Member of: Olfactory receptors-F10 (family)